cAMP-dependent protein kinase inhibitor alpha (gene PKIA, UniProt Q3SX13, BMDBP00808)

Organism: Bos taurus
Type: enzyme
Specific function: Extremely potent competitive inhibitor of cAMP-dependent protein kinase activity, this protein interacts with the catalytic subunit of the enzyme after the cAMP-induced dissociation of its regulatory chains.

Associated metabolites:
Cyclic AMP